Understanding the slow depletion of memory CD4+ T cells in HIV infection (CellML model, repository ModelEngineering/ExplorerSB)

Publication: PMID 17518516

This CellML version of the model has been checked in COR and PCEnv. The units are consistent and the original source code was used to fix the CellML model such that it now runs to recreate the published results. The original paper contains three different mathematical models and this particular CellML model represents the second model of self-renewing memory CD4+ T cell homeostasis in the presence of HIV infection.
ABSTRACT: BACKGROUND: The asymptomatic phase of HIV infection is characterised by a slow decline of peripheral blood CD4(+) T cells. Why this decline is slow is not understood. One potential explanation is that the low average rate of homeostatic proliferation or immune activation dictates the pace of a "runaway" decline of memory CD4(+) T cells, in which activation drives infection, higher viral loads, more recruitment of cells into an activated state, and further infection events. We explore this hypothesis using mathematical models. METHODS AND FINDINGS: Using simple mathematical models of the dynamics of T cell homeostasis and proliferation, we find that this mechanism fails to explain the time scale of CD4(+) memory T cell loss. Instead it predicts the rapid attainment of a stable set point, so other mechanisms must be invoked to explain the slow decline in CD4(+) cells. CONCLUSIONS: A runaway cycle in which elevated CD4(+) T cell activation and proliferation drive HIV production and vice versa cannot explain the pace of depletion during chronic HIV infection. We summarize some alternative mechanisms by which the CD4(+) memory T cell homeostatic set point might slowly diminish. While none are mutually exclusive, the phenomenon of viral rebound, in which interruption of antiretroviral therapy causes a rapid return to pretreatment viral load and T cell counts, supports the model of virus adaptation as a major force driving depletion.
The original paper reference is cited below:
Understanding the slow depletion of memory CD4+ T cells in HIV infection, Andrew Yates, Jaroslav Stark, Nigel Klein, Rustom Antia, and Robin Callard, 2007, PLoS Medicine, volume 4, issue 5, 948-955. PubMed ID: 17518516

Component x
  values: x = 1
  d(x)/dtime = 2 * r * y - (a * x * (1 - x / kappa) + d1 * x * x / kappa)
Component y
  values: y = 0
  d(y)/dtime = a * x * (1 - x / kappa) - ((r + d2) * y + p * z * y)
  d2 = (-99 * a * d1 + a * r + d1 * r) / (a - d1)
Component z
  values: z = 0.01, v = 0.5 first order rate constant
  d(z)/dtime = p * z * y - v * z
Component model_parameters
  values: a = 0.03333 first order rate constant, d1 = 0.005 first order rate constant, r = 1 first order rate constant, p = 200 first order rate constant, kappa = 1